Ripk3: innate immunity interactions
Curated in InnateDB. Organism: Mus musculus.

Complex of 3 interactors (physical association). anti bait coimmunoprecipitation, macrophage, bone marrow, PMID 25326752
Complex of 4 interactors (physical association). anti bait coimmunoprecipitation, fibroblast, embryonic fibroblast cell line, PMID 27321907
Ripk1 interacts with Ripk3 (physical association). anti bait coimmunoprecipitation, PMID 19524513; anti bait coimmunoprecipitation, PMID 22922364; anti bait coimmunoprecipitation, PMID 23201684; anti bait coimmunoprecipitation, macrophage, bone marrow, PMID 25326752; anti bait coimmunoprecipitation, fibroblast, embryonic fibroblast cell line, PMID 27321907
Ripk3 interacts with Fadd (physical association). anti bait coimmunoprecipitation, PMID 21368763; anti bait coimmunoprecipitation, fibroblast, embryonic fibroblast cell line, PMID 27321907
Ripk3 interacts with Mlkl (physical association). coimmunoprecipitation, fibroblast, connective tissue, PMID 23612963; anti tag coimmunoprecipitation, PMID 22265413
Ripk3 interacts with Ticam1 (physical association). anti tag coimmunoprecipitation, macrophage, ascites, PMID 22123964
Ripk3 interacts with Zbp1 (physical association). anti bait coimmunoprecipitation, fibroblast, embryonic fibroblast cell line, PMID 22423968
ZBP1 interacts with Ripk3 (physical association). anti tag coimmunoprecipitation, kidney cell line, PMID 18941233